A KEGG ortholog group

Reactions catalysed
* UDP-N-acetyl-alpha-D-glucosamine + beta-D-Galactosyl-(1->4)-N-acetyl-beta-D-glucosaminyl-(1->3)-beta-D-galactosyl-(1->4)-beta-D-glucosyl-(1<->1)-ceramide <=> UDP + N-Acetyl-D-glucosaminyl-1,3-beta-D-galactosyl-1,4-N-acetyl-beta-D-glucosaminyl-1,3-beta-D-galactosyl-1,4-beta-D-glucosylceramide (R04659)
* UDP-N-acetyl-D-glucosamine + Paragloboside <=> UDP + nLc5Cer (R05975)

Pathways
* Glycosphingolipid biosynthesis - lacto and neolacto series (map00601)
* Metabolic pathways (map01100)

Functional classification
* KEGG Orthology (KO) > Brite Hierarchies > Protein families: metabolism > Glycosyltransferases
* Enzymes > 2. Transferases > 2.4  Glycosyltransferases > 2.4.1  Hexosyltransferases > 2.4.1.149  N-acetyllactosaminide beta-1,3-N-acetylglucosaminyltransferase
* Glycosyltransferases > Glycan extension > Type 2 chain/Poly-N-acetyllactosamine

The ortholog described above: beta-1,3-N-acetylglucosaminyltransferase 4
KEGG ortholog K07971
Symbol: B3GNT4
EC: 2.4.1.149

Genes in model organisms
* Homo sapiens (human): B3GNT4
* Mus musculus (house mouse): B3gnt4
* Rattus norvegicus (rat): B3gnt4

Cross-references
* RN: R04659 R05975
* GO: 0008532
* CAZy: GT31

References
* Shiraishi N et al. Identification and characterization of three novel beta 1,3-N-acetylglucosaminyltransferases structurally related to the beta 1,3-galactosyltransferase family. J Biol Chem 276:3498-507 (2001) doi:10.1074/jbc.M004800200
